flavonol acylglucoside biosynthesis III-quercetin derivatives

Organisms with evidence: Pinus sylvestris
Source: PlantCyc 17.0

Steps:
1. quercetin + UDP-α-D-glucose => UDP + quercetin-3-O-β-D-glucoside + H+ (EC 2.4.1.91; RXN1F-462)
   enzyme: flavonol 3-O-glucosyltransferase [Lotus japonicus], encoded by LjContig00222g0010297, Lj3g0021326, LjContig00155g0000309, LjContig00155g0013494, Lj4g0025345, Lj1g0007161, LjContig00155g0015810, Lj4g0004361, Lj6g0021042, LjContig00155g0015949, Lj1g0010913, Lj4g0013360, LjContig00155g0014724, LjContig00155g0003088, Lj2g0010208, Lj5g0002064
   enzyme: Glyma.02G104600 [Glycine max], encoded by Glyma.02G104600
   enzyme: Glyma.02G105300 [Glycine max], encoded by Glyma.02G105300
   enzyme: quercetin 3-O-glucosyltransferase [Arabidopsis thaliana], encoded by UGT73B4 (AT2G15490), UGT71D1 (AT2G29730), UGT73B3 (AT4G34131), UGT89B1 (AT1G73880), UGT76E2 (AT5G59590), UGT76E1 (AT5G59580), UGT71C3 (AT1G07260), UGT71C4 (AT1G07250), UGT88A1 (AT3G16520), UGT71B5 (AT4G15280), UGT72B3 (AT1G01420), UGT76E12 (AT3G46660), UGT78D3 (AT5G17030), UGT76E11 (AT3G46670), UGT71B8 (AT3G21800), UGT73B5 (AT2G15480), UGT71C5 (AT1G07240), UGT71C2 (AT2G29740)
   enzyme: quercetin-3-O-glucosyltransferase [Allium cepa], encoded by UGT73G1; evidence: PMID 14568073. Note: A flavonol glucosyltransferase was isolated from the epidermis of yellow onions (Allium cepa) recombinantly expressed in Escherichia coli and biochemically characterized with regard to molecular function and catalytic properties. The quercetin-O-glucosyltransferase (UGT73G1) catalyzed the transglucosylation of a wider spectrum of flavonoids but expressing high regiospecificity towards the positions C-3 (C-ring), C-7 (A-ring) and C-4' (B-ring) forming mono- and diglucosides in the process. Within the scope of compounds tested and using quercetin as substrate the monoglucosides quercetin 4'-O-glucoside, quercetin-3-glucoside and quercetin 7-O-glucoside were formed together with the diglucosides quercetin 3,4'-O-diglucoside and quercetin 3,7-O-diglucoside. Quercetin-3-O-glucoside and quercetin 3,4'-O-diglucoside were the main products indicating the involvement of UGT73G1 in the biosynthesis of the predominant flavonol glucosides which occur in onion. The molecular weight of the protein determined by SDS-PAGE was between 52 and 54 kDa but was not further specified. When the recombinant UGT73G1 was incubated with quercetin-3-glucoside the main product was quercetin 3,4'-O-diglucoside and the minor product quercetin 3,7-O-diglucoside indicating that quercetin-3-glucoside is the major intermediate for the biosynthesis of both diglucosides.
   enzyme: Glyma.12G058302 [Glycine max], encoded by Glyma.12G058302
   enzyme: Glyma.06G206700 [Glycine max], encoded by Glyma.06G206700
   enzyme: Glyma.11G134300 [Glycine max], encoded by Glyma.11G134300
   enzyme: quercetin 3-O-glucosyltransferase [Fagopyrum esculentum], gene not recorded (protein flavonoid 3-O-glucosyltransferase). Note: The formation of quercetin-3-glucoside from quercetin is catalyzed by the quercetin 3-O-glucosyltransferase which has been isolated from cotyledons of Fagopyrum esculentum (buckwheat). The enzyme was purified to homogeneity and characterized with regard to molecular function and catalytic properties. Quercetin 3-O-glucosyltransferase of buckwheat was very specific towards quercetin and UDP-α-D-glucose but also accepted with low efficiency kaempferol (15.2%) and apigenin (14.9%). The disproportional distribution of rutin in the leaves (very high in upper epidermis and lower in mesophyll and lower epidermis) versus the more consistent activity of quercetin 3-O-glucosyltransferase among all tissues of the leaves indicates that the enzyme functions in the precursor production of quercetin-3-glucoside for rutin biosynthesis especially in the upper epidermis. The quercetin 3-O-glucosyltransferase (Q-3-O-GT) activity mirrored the rutin accumulation observed in the various developmental phases during cotyledon growth. The activity of Q-3-O-GT rose with rutin accumulation and quickly decreased after rutin reached its peak emphasizing its role in rutin biosynthesis
   enzyme: quercetin 3-O-glucosyltransferase [Dimorphandra mollis], gene not recorded (protein flavonoid 3-O-glucosyltransferase). Note: Quercetin 3-O-glucosyltransferase, the enzyme catalyzing the 3-O-glucosylation of quercetin to yield quercetin-3-glucoside was isolated and partially purified from leaves of Dimorphandra mollis (fava d'anta or faveiro), a tree which belongs in the Fabaceae family and grows in the Brazilian savannah (cerrado). Under salt, drought or flood stress the concentration of quercetin, quercetin-3-glucoside and rutin increased along with the corresponding enzyme activities, i.e. quercetin 3-O-glucosyltransferase which was twice as high under flood stress compared to the control.
   enzyme: quercetin 3-O-glucosyltransferase [Rosa hybrid cultivar], encoded by UF3GT2. Note: A cDNA library derived from young, colored leaves of Rosa hybrid cultivar was employed to identify potential flavonol 3-O-glucosyltransferases using UF3GT fragments from Gentiana as a template. The resulting cDNA was recombinantly expressed in yeast and studied with regard to molecular function and biochemical properties. The recombinant flavonol 3-O-glucosyltransferase (UF3GT2) demonstrated a strict substrate affinity towards flavonol aglycones such as quercetin (100% relative activity), myricetin (43%) and kaempferol (42%) and did not glucosylate anthocyanins. The formed 3-O-glucosides, i.e. quercetin-3-glucoside, kaempferol-3-glucoside and myricetin 3-O-glucoside have been found in various rose cultivars. UF3GT2 transcripts were found especially at stage 3 of flower development (sepals open and petals are pink) and were co-expressed along with flavonol synthase indicating their involvement in flower pigmentation processes. Phylogenetic analysis also pointed towards an early gene duplication from UF3GT1 (anthocyanidin 3-O-glucosyltransferase; Rosa hybrid cultivar) before speciation.
   enzyme: quercetin 3-O-glucosyltransferase [Citrus x paradisi], encoded by F3OGT; inhibited by Fe2+, tetranitromethane, 2,4-dinitrobenzenesulfonyl chloride, diacetyl, 5,5'-dithio-bis-2-nitrobenzoate, 1-fluoro-2,4-dinitrobenzene, UDP (allosteric), Zn2+, Cu2+, N-bromosuccinimide, diethylpyrocarbonate; evidence: PMID 19733370. Note: A flavonol glucosyltransferase in Citrus paradise was identified and cloned using primers of a homologue glucosyltransferase from Citrus sinensis. The cDNA was expressed in Escherichia coli and shown to encode a flavonol 3-O-glucosyltransferase (F3OGT) with affinity towards the flavonol aglycones quercetin, kaempferol and myricetin catalyzing the formation of the corresponding 3-O-glucosides, i.e. quercetin-3-glucoside, kaempferol-3-glucoside and myricetin 3-O-glucoside. All other tested substrates, i.e. flavanone, dihydroflavonols, flavone, isoflavone and anthocyanidine were not accepted. The flavonol 3-O-glucosyltransferase regiospecifically glucosylated the flavonol 3-O position of ring C but was shown to depend in enzyme activity on the hydroxylation pattern of the B-ring. O-methylated flavonols (B-ring) were not accepted at all and the hydroxyl 3',4'-position (quercetin) was favored over both 4' (kaempferol) and 3',4',5'-position (myricetin). Quercetin was preferred under non-limiting substrate conditions whereas the enzyme exhibited the highest enzyme efficiency (Kcat/Km) towards kaempferol indicating a more efficient substrate binding at the active site than the other tested flavonols. Using inhibitors which are known to modify certain amino acids the importance of cysteine, histidine, arginine, tryptophan, and tyrosine residues for enzymatic activity was emphasized.
   enzyme: Glyma.02G104800 [Glycine max], encoded by Glyma.02G104800
   enzyme: UDP-glucose:quercetin 3-O-beta-D-glucosyltransferase [Citrus x paradisi], encoded by FGT; evidence: PMID 19733370. Note: A cDNA clone was isolated from Citrus x paradisi. The cDNA encoded a protein that is 96% homologous to C.sinensis FGT. The enzyme catalyzed the glycosylation of flavonol aglycones a quercetin, kaempferol and myricetin. This enzyme does not glucosylate the anthocyanadin, cyanidin unlike many FGT's isolated from other species.
   enzyme: Glyma.03G187600 [Glycine max], encoded by Glyma.03G187600
   enzyme: Glyma.U031524 [Glycine max], encoded by Glyma.U031524
   enzyme: Glyma.14G046500 [Glycine max], encoded by Glyma.14G046500
   enzyme: Glyma.01G067100 [Glycine max], encoded by Glyma.01G067100
   enzyme: quercetin 3-O-glucosyltransferase [Arabidopsis thaliana], encoded by UGT78D2 (AT5G17050); evidence: PMID 15807784, 17277900. Note: The At5g17050 gene has been found to encode a flavonoid 3-O-glucosyltransferase in Arabidopsis thaliana introducing a glucose group to the 3-position of the flavonoid C-ring. The gene was induced in response to plants overexpressing the PAP1 gene encoding an MYB transcription factor. Homozygote mutants bearing T-DNA insertions of the gene did not produce the protein and were found to contain significantly less anthocyanins than the wild type. The molecular function was confirmed by expressing recombinant proteins in E. coli. The enzyme accepted both anthocyanidins (cyanidin, pelargonidin and delphinidin) and flavonols (kaempferol, quercetin and myricetin) and converted them to the corresponding 3-O-glucosides. The enzyme also accepted flavonoids which have not been found in Arabidopsis (delphinidin, myricetin). The molecular function of At5g17050 as flavonoid/anthocyanin 3-O-glucosyltransferase was confirmed using the anthocyaninless1 (anl1) mutant of Arabidopsis which showed a dramatic loss of glucosylated anthocyanin. The gene At5g17050 was expressed in all tissues investigated such as rosette leaves, stems, flower buds and roots.
   enzyme: flavonol 3-O-glucosyltransferase [Arabidopsis thaliana], encoded by UGT73B2 (AT4G34135); evidence: PMID 14697269. Note: The cDNA encoding a flavonol 3-O-glucosyltransferase (AtGT-1) was isolated from Arabidopsis thaliana. Its molecular function of attaching glucose to the 3-O-position of the C-ring was confirmed as recombinant protein expressed in E. coli. However, although the enzyme preferred to glucosylate the 3-O-position of flavonols such as kaempferol, quercetin and isorhamnetin, flavonoids missing the 3-hydroxyl group such as the flavanones eriodictyol and naringenin or the flavones luteolin and apigenin were glucosylated with high efficiency at the 7-O-position of the A-ring. In contrary to the reported substrate specificity of this enzyme another author reported the characterization of an enzyme encoded by the same locus (At4g34135) that has been specific for the 7-O-position (A-ring) of flavonols, flavanones and flavones but also had a lower affinity to glucosylate the 3-O-position (C-ring) of kaempferol and quercetin, eventually also forming the flavonol 3,5-diglucosides. The reversed position preference of the two reported enzymes originating from the same locus remains to be validated but may reflect the low substrate specificity of that glucosyltransferase (UGT73B2). Additional information: The Arabidopsis locus At4g34135 consists of two splice variants (At4g34135.1 and At4g34135.2)
   enzyme: quercetin 3-O-glucosyltransferase [Arabidopsis thaliana], encoded by UGT73C6 (AT2G36790); evidence: PMID 12900416. Note: Using a functional genomics approach to identify candidate genes in mutant lines of Arabidopsis lacking the commonly found flavonol-3-O-rhamnoside-7-O-rhamnosides, the cDNA encoding UDP-glucose:flavonol-3-O-glycoside-7-O-glucosyltransferase (UGT73C6) was isolated from Arabidopsis thaliana. Its molecular function of attaching a glucosyl residue to the 7-O-position of the flavonols kaempferol, quercetin and their 3-O-glycoside derivatives was confirmed by expressing and characterizing the recombinant protein in E. coli. UGT73C6 expressed a 10 time higher specific activity towards kaempferol/quercetin 3-O-rhamnoside in comparison to the corresponding aglycones. The glycosylation pattern obtained from UGT78D1 mutants and the preference of the 7-O-glucosyltransferase (UGT73C6) for glycosides indicates that the 7-O-glucosylation is the second step in forming the predominant flavonol diglycosides (flavonol 3-O-rhamnoside-7-O-rhamnoside, flavonol 3-O-rhamnoside-7-O-glucoside) present in Arabidopsis.
   enzyme: quercetin 3-O-glucosyltransferase [Pisum sativum], gene not recorded; inhibited by UDP (allosteric); evidence: PMID 160697, 6462109. Note: Glucosyltransferases involved in the production of flavonol triglucoside have been identified in crude enzyme extracts from Pisum sativum seedlings. It could be shown that three different glucosyltransferases are involved in the sequential glucosylation of flavonol aglycones such as kaempferol, quercetin and myrecitin. The partially purified kaempferol 3-O-glucosyltransferase accepted only flavonol aglycones forming the corresponding flavonol 3-O-monoglucoside but was unable to glucosylate resultant mono- or diglucoside. Although the enzyme could use TDP-glucose, UDP-glucose was the preferred donor with a threefold higher rate of glucose incorporation.
   enzyme: Glyma.02G104700 [Glycine max], encoded by Glyma.02G104700
   enzyme: Glyma.09G128400 [Glycine max], encoded by Glyma.09G128400
   enzyme: quercetin-3-O-glucosyltransferase [Allium cepa], gene not recorded. Note: Enzyme activity of quercetin-3-O-glucosyltransferase catalyzing the formation of quercetin-3-glucoside from quercetin was found in crude extracts from onion bulks of various onion cultivars (cv) and characterized with regard to molecular and catalytic properties. Quercetin-3-O-glucoside was only a minor flavonol component of onions with an average of 0.8 mg/100 g fresh weight. The red onion had about 4.5 times that amount while the white cultivar contained only traces of that flavonol. Despite this finding, quercetin-3-O-glucosyltransferase activity (~1.2 nmol x mg protein^-1 x min^-1) was also found in white onion cultivars. The quercetin-3-O-glucosyltransferase of the yellow cultivar Sapporoki was used to specify its activity across the onion bulk. From outer scale 3 (3.83 nmol x mg protein^-1 x min^-1) to inner scale 6 (3.02 nmol x mg protein^-1 x min^-1) the glucosyltransferase activity was higher than in the first two outer scales (1.16 and 2.13 nmol x mg protein^-1 x min^-1, respectively) indicating an ongoing biosynthesis of quercetin-3-glucoside towards the center of the bulb.
   enzyme: quercetin 3-O-glucosyltransferase [Arabidopsis thaliana], encoded by UGT78D1 (AT1G30530); evidence: PMID 12900416. Note: Using a functional genomics approach to identify candidate genes in mutant lines of Arabidopsis lacking the commonly found flavonol-3-O-rhamnoside-7-O-rhamnosides, the cDNA encoding UDP-rhamnose:flavonol-3-O-rhamnosyltransferase (UGT78D1) was isolated from Arabidopsis thaliana. Its molecular function of attaching a rhamnosyl residue to the 3-O-position of the flavonols kaempferol and quercetin was confirmed by expressing and characterizing the recombinant protein in E. coli. The glycosylation pattern obtained from UGT78D1 mutants and the preference of the 7-O-glucosyltransferase (UGT73C6) for glycosides rather than flavonol aglycons indicates that the 3-O-rhamnosylation is the first step in forming the predominant flavonol diglycosides (flavonol 3-O-rhamnoside-7-O-rhamnoside, flavonol 3-O-rhamnoside-7-O-glucoside) present in Arabidopsis.
   enzyme: quercetin 3-O-glucosyltransferase [Arabidopsis thaliana], encoded by UGT73B1 (AT4G34138). Note: The Arabidopsis thaliana UGT73B1 gene was shown to encode a protein with glucosyltransferase activity. The enzyme was expressed in E. coli as a GST-fusion protein. The purified protein was assayed for its substrate specificity: the enzyme was shown to catalyze the glucosylation of the naturally-occuring 2-cis-abscisate, as well as its 'unnatural' counterpart (-)-ABA.
   enzyme: Glyma.16G176000 [Glycine max], encoded by Glyma.16G176000
   enzyme: quercetin 3-O-glucosyltransferase [Arabidopsis thaliana], encoded by UGT71B1 (AT3G21750); evidence: PMID 11641410. Note: UGT71B1 is a glucosyltransferase that can attach glucose to a number of hydroxylated phenolic compounds as well as quercetins [PMID 15352060] in vitro. To date, the subcellular location of this protein has not been identified and its biological role has not been established in vivo. Nevertheless, its in vitro ability to target gentisate, a derivative of salicylate, as well quercetin indicates that it could potentially play a role in plant defense [PMID 11641410, 15352060].
2. feruloyl-CoA + quercetin-3-O-β-D-glucoside + H+ => quercetin 3-O-(6"-O-feruloyl)-glucoside + coenzyme A (EC 2.3.1; RXN-13986)
   enzyme: quercetin 3-O-glucoside 6"-O-feruloyltransferase [Pinus sylvestris], gene not recorded (protein flavonol 3-O-glucoside 6"-O-acyltransferase); evidence: PMID 15752358. Note: Hydroxycinnamoyltransferase (HCT) activities have been identified and characterized in crude cell extracts from needles of Pinus sylvestris. A partially purified HCT acting on flavonol 3-O-glucosides, i.e. kaempferol-3-glucoside, isorhamnetin 3-O-glucoside and quercetin-3-glucoside was able to catalyze the transfer of 4-coumarate via the donor 4-coumaryl-CoA specifically to the glucose 6"-position of the flavonol 3-glucosides forming the corresponding kaempferol 3-O-(6"-O-p-coumaroyl)-glucoside, isorhamnetin 3-O-(6"-O-p-coumaroyl)-glucoside and quercetin 3-O-(6"-O-p-coumaroyl)-glucoside. The 6"-O-acyltransferase also accepted feruloyl-CoA as donor with comparable affinity and catalyzed the transfer of ferulate to the glucose 6"-position generating kaempferol 3-O-(6"-O-feruloyl)-glucoside, isorhamnetin 3-O-(6"-O-feruloyl)-glucoside and quercetin 3-O-(6"-O-feruloyl)-glucoside from the non-acylated precursor flavonols kaempferol-3-glucoside, isorhamnetin 3-O-glucoside and quercetin-3-glucoside, respectively. The 6"-O-acyltransferase was inactive with monoacylated flavonol 3-O-glucosides which demonstrates that the acylation pattern of the flavonol glucosides is 6" followed by 3". The best substrate for the 6"-O-acyltransferase was quercetin-3-glucoside indicating that a more polar B-ring is advantageous for the activity of the 6"-acyltransferase. With about half of the relative activity the 6"-O-acyltransferase also accepted flavonol galactosides which shows that the orientation of the hydroxyl groups at 3" and 4" are not crucial for activity.
3. (E)-4-coumaroyl-CoA + quercetin 3-O-(6"-O-feruloyl)-glucoside => quercetin 3-O-(3"-O-4-coumaroyl, 6"-O-feruloyl)-glucoside + coenzyme A (EC 2.3.1; RXN-13988)
   enzyme: quercetin 3-O-(6"-O-feruloyl)-glucoside 3"-coumaroyltransferase [Pinus sylvestris], gene not recorded (protein flavonol 3-O-glucoside 3"-O-coumaroyltransferase); evidence: PMID 15752358. Note: Hydroxycinnamoyltransferase (HCT) activities have been identified and characterized in crude cell extracts from needles of Pinus sylvestris. A partially purified HCT acting on flavonol 3-O-glucosides, i.e. kaempferol-3-glucoside, isorhamnetin 3-O-glucoside and quercetin-3-glucoside was able to catalyze the transfer of 4-coumarate via the donor 4-coumaryl-CoA specifically to the glucose 3"-position of the flavonol 3-glucosides forming the corresponding kaempferol 3-O-(3"-O-p-coumaroyl)-glucoside, isorhamnetin 3-O-(3"-O-p-coumaroyl)-glucoside and quercetin 3-O-(3'-O-p-coumaroyl)-glucoside. The 3"-O-coumaroyltransferase also catalyzed 6"-monoacylated (coumaroyl) flavonols such as kaempferol 3-O-(6"-O-p-coumaroyl)-glucoside, isorhamnetin 3-O-(6"-O-p-coumaroyl)-glucoside and quercetin 3-O-(3',6"-O-di-p-coumaroyl)-glucoside forming the 3",6"-diacylated flavonols,6,,6 and quercetin 3-O-(3',6"-O-di-p-coumaroyl)-glucoside, respectively. 6"-monoacylated (feruloyl) flavonols were also accepted yielding -O-p-coumaroyl, 6, -O-p-coumaroyl, 6 and -O-p-coumaroyl, 6 from the corresponding monoacylated flavonols kaempferol 3-O-(6"-O-feruloyl)-glucoside, isorhamnetin 3-O-(6"-O-feruloyl)-glucoside and quercetin 3-O-(6"-O-feruloyl)-glucoside. The 3"-O-coumaroyltransferase exhibited a considerably higher affinity towards 4-coumaryl-CoA than feruloyl-CoA. Consequently, although being able to produce 3"-ferulated flavonols with low effectivity in vitro such compounds have not been found in pine trees. The 3"-O-coumaroyltransferase showed a higher activity with kaempferol- and isorhamnetin 3-O-glucoside than with quercetin-3-glucoside indicating the importance of an more lipophilic B-ring for activity. In addition, the 3"-O-coumaroyltransferase was much less active when the hydroxyl group at position 4" had a axial configuration (e.g. kaempferol 3-O-β-D-galactoside) rather than a equatorial configuration (e.g. kaempferol-3-glucoside).
4. (E)-4-coumaroyl-CoA + quercetin-3-O-β-D-glucoside + H+ => quercetin 3-O-(6"-O-4-coumaroyl)-glucoside + coenzyme A (EC 2.3.1; RXN-13985)
   enzyme: quercetin 3-O-glucoside 6"-O-coumaroyltransferase [Pinus sylvestris], gene not recorded (protein flavonol 3-O-glucoside 6"-O-acyltransferase); evidence: PMID 15752358. Note: Hydroxycinnamoyltransferase (HCT) activities have been identified and characterized in crude cell extracts from needles of Pinus sylvestris. A partially purified HCT acting on flavonol 3-O-glucosides, i.e. kaempferol-3-glucoside, isorhamnetin 3-O-glucoside and quercetin-3-glucoside was able to catalyze the transfer of 4-coumarate via the donor 4-coumaryl-CoA specifically to the glucose 6"-position of the flavonol 3-glucosides forming the corresponding kaempferol 3-O-(6"-O-p-coumaroyl)-glucoside, isorhamnetin 3-O-(6"-O-p-coumaroyl)-glucoside and quercetin 3-O-(6"-O-p-coumaroyl)-glucoside. The 6"-O-acyltransferase also accepted feruloyl-CoA as donor with comparable affinity and catalyzed the transfer of ferulate to the glucose 6"-position generating kaempferol 3-O-(6"-O-feruloyl)-glucoside, isorhamnetin 3-O-(6"-O-feruloyl)-glucoside and quercetin 3-O-(6"-O-feruloyl)-glucoside from the non-acylated precursor flavonols kaempferol-3-glucoside, isorhamnetin 3-O-glucoside and quercetin-3-glucoside, respectively. The 6"-O-acyltransferase was inactive with monoacylated flavonol 3-O-glucosides which demonstrates that the acylation pattern of the flavonol glucosides is 6" followed by 3". The best substrate for the 6"-O-acyltransferase was quercetin-3-glucoside indicating that a more polar B-ring is advantageous for the activity of the 6"-acyltransferase. With about half of the relative activity the 6"-O-acyltransferase also accepted flavonol galactosides which shows that the orientation of the hydroxyl groups at 3" and 4" are not crucial for activity.
   follows step 1
5. (E)-4-coumaroyl-CoA + quercetin 3-O-(6"-O-4-coumaroyl)-glucoside => quercetin 3-O-(3',6"-O-di-4-coumaroyl)-glucoside + coenzyme A (EC 2.3.1; RXN-13987)
   enzyme: quercetin 3-O-(6"-O-p-coumaroyl)-glucoside 3"-coumaroyltransferase [Pinus sylvestris], gene not recorded (protein flavonol 3-O-glucoside 3"-O-coumaroyltransferase); evidence: PMID 15752358. Note: Hydroxycinnamoyltransferase (HCT) activities have been identified and characterized in crude cell extracts from needles of Pinus sylvestris. A partially purified HCT acting on flavonol 3-O-glucosides, i.e. kaempferol-3-glucoside, isorhamnetin 3-O-glucoside and quercetin-3-glucoside was able to catalyze the transfer of 4-coumarate via the donor 4-coumaryl-CoA specifically to the glucose 3"-position of the flavonol 3-glucosides forming the corresponding kaempferol 3-O-(3"-O-p-coumaroyl)-glucoside, isorhamnetin 3-O-(3"-O-p-coumaroyl)-glucoside and quercetin 3-O-(3'-O-p-coumaroyl)-glucoside. The 3"-O-coumaroyltransferase also catalyzed 6"-monoacylated (coumaroyl) flavonols such as kaempferol 3-O-(6"-O-p-coumaroyl)-glucoside, isorhamnetin 3-O-(6"-O-p-coumaroyl)-glucoside and quercetin 3-O-(3',6"-O-di-p-coumaroyl)-glucoside forming the 3",6"-diacylated flavonols,6,,6 and quercetin 3-O-(3',6"-O-di-p-coumaroyl)-glucoside, respectively. 6"-monoacylated (feruloyl) flavonols were also accepted yielding -O-p-coumaroyl, 6, -O-p-coumaroyl, 6 and -O-p-coumaroyl, 6 from the corresponding monoacylated flavonols kaempferol 3-O-(6"-O-feruloyl)-glucoside, isorhamnetin 3-O-(6"-O-feruloyl)-glucoside and quercetin 3-O-(6"-O-feruloyl)-glucoside. The 3"-O-coumaroyltransferase exhibited a considerably higher affinity towards 4-coumaryl-CoA than feruloyl-CoA. Consequently, although being able to produce 3"-ferulated flavonols with low effectivity in vitro such compounds have not been found in pine trees. The 3"-O-coumaroyltransferase showed a higher activity with kaempferol- and isorhamnetin 3-O-glucoside than with quercetin-3-glucoside indicating the importance of an more lipophilic B-ring for activity. In addition, the 3"-O-coumaroyltransferase was much less active when the hydroxyl group at position 4" had a axial configuration (e.g. kaempferol 3-O-β-D-galactoside) rather than a equatorial configuration (e.g. kaempferol-3-glucoside).
6. (E)-4-coumaroyl-CoA + quercetin-3-O-β-D-glucoside + H+ => quercetin 3-O-(3'-O-4-coumaroyl)-glucoside + coenzyme A (EC 2.3.1; RXN-13984)
   enzyme: quercetin 3-O-glucoside 3"-O-coumaroyltransferase [Pinus sylvestris], gene not recorded (protein flavonol 3-O-glucoside 3"-O-coumaroyltransferase); evidence: PMID 15752358. Note: Hydroxycinnamoyltransferase (HCT) activities have been identified and characterized in crude cell extracts from needles of Pinus sylvestris. A partially purified HCT acting on flavonol 3-O-glucosides, i.e. kaempferol-3-glucoside, isorhamnetin 3-O-glucoside and quercetin-3-glucoside was able to catalyze the transfer of 4-coumarate via the donor 4-coumaryl-CoA specifically to the glucose 3"-position of the flavonol 3-glucosides forming the corresponding kaempferol 3-O-(3"-O-p-coumaroyl)-glucoside, isorhamnetin 3-O-(3"-O-p-coumaroyl)-glucoside and quercetin 3-O-(3'-O-p-coumaroyl)-glucoside. The 3"-O-coumaroyltransferase also catalyzed 6"-monoacylated (coumaroyl) flavonols such as kaempferol 3-O-(6"-O-p-coumaroyl)-glucoside, isorhamnetin 3-O-(6"-O-p-coumaroyl)-glucoside and quercetin 3-O-(3',6"-O-di-p-coumaroyl)-glucoside forming the 3",6"-diacylated flavonols,6,,6 and quercetin 3-O-(3',6"-O-di-p-coumaroyl)-glucoside, respectively. 6"-monoacylated (feruloyl) flavonols were also accepted yielding -O-p-coumaroyl, 6, -O-p-coumaroyl, 6 and -O-p-coumaroyl, 6 from the corresponding monoacylated flavonols kaempferol 3-O-(6"-O-feruloyl)-glucoside, isorhamnetin 3-O-(6"-O-feruloyl)-glucoside and quercetin 3-O-(6"-O-feruloyl)-glucoside. The 3"-O-coumaroyltransferase exhibited a considerably higher affinity towards 4-coumaryl-CoA than feruloyl-CoA. Consequently, although being able to produce 3"-ferulated flavonols with low effectivity in vitro such compounds have not been found in pine trees. The 3"-O-coumaroyltransferase showed a higher activity with kaempferol- and isorhamnetin 3-O-glucoside than with quercetin-3-glucoside indicating the importance of an more lipophilic B-ring for activity. In addition, the 3"-O-coumaroyltransferase was much less active when the hydroxyl group at position 4" had a axial configuration (e.g. kaempferol 3-O-β-D-galactoside) rather than a equatorial configuration (e.g. kaempferol-3-glucoside).
   follows step 1
7. (E)-4-coumaroyl-CoA + quercetin-3-O-β-D-glucoside + H+ => quercetin 3-O-(4"-O-4-coumaroyl)-glucoside + coenzyme A (EC 2.3.1; RXN-13983)
   enzyme: quercetin 3-O-glucoside 4"-O-coumaroyltransferase [Pinus sylvestris], gene not recorded (protein flavonol 3-O-glucoside 4"-O-coumaroyltransferase); evidence: PMID 15752358. Note: Hydroxycinnamoyltransferase (HCT) activities have been identified and characterized in crude cell extracts from needles of Pinus sylvestris. An HCT acting on flavonol 3-O-glucosides, i.e. kaempferol-3-glucoside, isorhamnetin 3-O-glucoside and quercetin-3-glucoside was able to catalyze the transfer of 4-coumarate via the donor 4-coumaryl-CoA specifically to the glucose 4"-position of the flavonol 3-glucosides forming the corresponding kaempferol 3-O-(4"-O-p-coumaroyl)-glucoside, isorhamnetin 3-O-(4"-O-p-coumaroyl)-glucoside and quercetin 3-O-(4"-O-p-coumaroyl)-glucoside. The 4"-O-coumaroyltransferase also catalyzed the 4"- acylation of kaempferol 3-O-(6"-O-p-coumaroyl)-glucoside yielding the diacylated compound,6.
   follows step 1

Genes (57): LjContig00222g0010297, Glyma.02G104600, Glyma.02G105300, UGT73B4, UGT73G1, UGT71D1, Glyma.12G058302, Lj3g0021326, Glyma.06G206700, LjContig00155g0000309, LjContig00155g0013494, Glyma.11G134300, UGT73B3, Lj4g0025345, UGT89B1, Lj1g0007161, UF3GT2, F3OGT, Glyma.02G104800, LjContig00155g0015810, Lj4g0004361, FGT, Lj6g0021042, UGT76E2, LjContig00155g0015949, Glyma.03G187600, Glyma.U031524, Lj1g0010913, Glyma.14G046500, Lj4g0013360, UGT76E1, UGT71C3, LjContig00155g0014724, UGT71C4, Glyma.01G067100, UGT78D2, LjContig00155g0003088, UGT88A1, UGT71B5, UGT72B3, UGT76E12, UGT78D3, UGT76E11, UGT73B2, UGT73C6, Lj2g0010208, UGT71B8, Glyma.02G104700, UGT73B5, Glyma.09G128400, UGT71C5, UGT78D1, UGT73B1, Lj5g0002064, UGT71C2, Glyma.16G176000, UGT71B1

Identifier: PWY-7172
Pathway class: Flavonol Biosynthesis
Linked pathways: quercetin -> flavonol biosynthesis
Expected taxonomic range: Spermatophyta
References: PMID 15752358, 16898012

Summary:
Flavonol 3-glucosides esterified with hydroxycinnamic acids have been found very effective compounds in screening out ultraviolet-B radiation (280-320 nm). In Pinus sylvestris needles the most abundant UV-B protective pigments are mono- and diacylated flavonol 3-glucoside which are esterified with 4-coumarate and ferulate on the 3" and 6"-position of the glucose molecule. Although kaempferol acylglucosides dominate both isorhamnetin- and quercetin acylglucosides are major UV-screening pigments found in pine needles. The soluble and cell-wall bound flavonol acylglucosides, e.g. derivatives of quercetin (this pathway) are accumulating in the epidermal layer of the needles, hence efficiently shielding and protecting the mesophyll cells from UV-B radiation. Based on data obtained from UV experiments on Pinus sylvestris needles it appears that the soluble flavonol glucosides are first generated within the cell and then transported to the cell wall where the acylation with 4-coumarate and ferulate and association with cell wall components takes place [PMID 16898012]. UV-B radiation induces the formation of diacylated flavonol glucosides.,6 was strongly induced in pine cotyledons after exposure to UV-B radiation whereas the content of hydroxycinnamic acids remained unchanged. The biosynthesis of acylated flavonol glucosides appears to occur in a seasonal fashion. The soluble flavonol glucosides, i.e. kaempferol-3-glucoside, isorhamnetin 3-O-glucoside and quercetin-3-glucoside peak in June at the beginning of needle development and act at this time as the prominent UV-screening pigments. In July the more effective diacylated flavonol glucosides, e.g.,6 are formed and resume the role of UV-protective pigments (see also flavonol acylglucoside biosynthesis I - kaempferol derivatives, flavonol acylglucoside biosynthesis II - isorhamnetin derivatives). Three hydroxycinnamoyl transferases (HCT) have been identified and characterized in cell extracts of Pinus sylvestris needles. The HCT's catalyze the addition of 4-coumarate and ferulate in a position-specific manner and have been characterized as 3"-, 4"- and 6"-HCT's [PMID 15752358]. The 6"-HCT was inducible by UV-B radiation and present in the first year needle's development whereas the 3"-HCT was constitutively expressed and showed high values throughout a 2 year period of needle development [PMID 16898012]. The 4"-acylation was an unexpected activity as 4"-acylated compounds have not yet been identified in Pinus species. However, similar flavonol acylglucoside with the 4"-pattern have been found in broadleaf species such as oak indicating the potential occurrence of minor flavonol acylglucoside in other species as well. The sequence of acylation has been determined as 3" followed by 6". The 3"-position of pine flavonol acylglucosides is invariably acylated with 4-coumarate whereas the 6"-position can be acylated with either 4-coumarate or ferulate [PMID 15752358].
